Organism: Saccharomyces cerevisiae S288C
Source: Gene Ontology annotations (SGD)

Activated targets (8):
- DSE2 (S000001186), Dse2p: target of positive regulation of transcription by RNA polymerase II, mutant phenotype, PMID 27190003
- SCW11 (S000002996), putative glucan endo-1,3-beta-D-glucosidase: target of positive regulation of transcription by RNA polymerase II, mutant phenotype, PMID 27190003
- BUD9 (S000003273), Bud9p: target of positive regulation of transcription by RNA polymerase II, mutant phenotype, PMID 27190003
- CTS1 (S000004276), chitinase: target of positive regulation of transcription by RNA polymerase II, mutant phenotype, PMID 27190003
- DSE4 (S000005350), endo-1,3(4)-beta-glucanase: target of positive regulation of transcription by RNA polymerase II, mutant phenotype, PMID 27190003
- CWH41 (S000002995), mannosyl-oligosaccharide glucosidase: target of positive regulation of antisense RNA transcription, mutant phenotype, PMID 27190003
- YLR287C (S000004277), uncharacterized protein: target of positive regulation of antisense RNA transcription, mutant phenotype, PMID 27190003
- YNR068C (S000005351), uncharacterized protein: target of positive regulation of antisense RNA transcription, mutant phenotype, PMID 27190003

Targets with both effects (2):
- CHS7 (S000001184), Chs7p: target of negative regulation of transcription by RNA polymerase II, mutant phenotype, PMID 27190003; target of positive regulation of antisense RNA transcription, mutant phenotype, PMID 27190003
- KSS1 (S000003272), mitogen-activated serine/threonine-protein kinase KSS1: target of negative regulation of transcription by RNA polymerase II, mutant phenotype, PMID 27190003; target of positive regulation of antisense RNA transcription, mutant phenotype, PMID 27190003

Regulon: ACE2 regulon
Regulator gene: S000004121, DNA-binding transcription factor ACE2
